TPSAB1: innate immunity interactions
Curated in InnateDB. Organism: Homo sapiens.

Cleavage reaction involving TPSAB1 and HMGB1 (protein cleavage; TPSAB1 as enzyme, HMGB1 as enzyme target). protease assay, PMID 24257755